Automatic matches of the figure's words to Homo sapiens gene names (unchecked): MOCS3, MOCS2, GPHN

Caption: Biosynthesis of the molybdenum cofactor (Moco) and metabolic pathway of sulfur amino acids and purine degradation. The position of the MOCS1 mutation in our patient is indicated by the bold square. GTP, guanosine triphosphate; cPMP, cyclic pyranopterin monophosphate; MPT, molybdopterin (metal-binding pterin); AO, aldehyde oxidase; SO, sulfite oxidase; XOR, xanthine oxidoreductase; SCC, S-sulfocysteine.
Paper: The effect of dietary protein restriction in a case of molybdenum cofactor deficiency with MOCS1 mutation. Yu Abe, et al. Mol Genet Metab Rep. 2021 Mar;26:100716. PMC7859290, F1
Pathway figure: Biosynthesis of the molybdenum cofactor (Moco) and metabolic pathway of sulfur amino acids and purine degradation
